PDPK2P (Homo sapiens): relations recorded in HumanCyc
These relations were computed from reaction records, so a cited paper may support only one of the underlying steps.

PDPK2P catalyses a step that follows the step catalysed by OGA [PMID 11788610].